N-acetyl-9-O-acetylneuraminate (cpd39825) in ModelSEED biochemistry

formula C13H20NO10, charge -1; SMILES CC(=O)N[C@H]1[C@H]([C@H](O)[C@H](O)COC(C)=O)O[C@](O)(C(=O)[O-])C[C@@H]1O; InChIKey NYWZBRWKDRMPAS-GRRZBWEESA-M

Synonyms: 5-acetamido-9-O-acetyl-3,5-dideoxy-D-glycero-beta-D-galacto-non-2-ulopyranosonate

ChEBI 28999

Formed in:
- Acetyl-CoA + Neu5Ac <=> CoA + N-acetyl-9-O-acetylneuraminate (rxn49736)
Consumed in:
- H2O + N-acetyl-9-O-acetylneuraminate => Acetate + H+ + Neu5Ac (rxn49491)